Lincomycin biosynthesis: steps and enzymes across species

Class: Antibiotic biosynthesis. Curated in 1 organisms.

Members:
- L-dopa 2,3-dioxygenase (EC 1.13.11.30), 1 protein: L-dopa + O2 = 5-(L-alanin-3-yl)-2-hydroxy-cis,cis-muconate 6-semialdehyde + H(+)
- L-tyrosine peroxygenase (EC 1.11.2.6), 1 protein: L-tyrosine + H2O2 = L-dopa + H2O
- Lincomycin biosynthesis protein LmbN, 1 protein
